Operon: yrhH to yrhJ operon
Species: Bacillus subtilis 168
Database: SubtiWiki

Genes in order:
1. yrhH (BSU_27180): unknown
2. fatR (BSU_27170): transcriptional repressor of the fatR-yrhJ operon (TetR family)
3. yrhJ (BSU_27160): NADPH-cytochrome P450 reductase

Sigma factor: sigM, sigW, sigX
